# trans-cyclohexane-1,2-diol:NAD+ 1-oxidoreductase
KEGG reaction R03279

[Equation]
trans-1,2-Cyclohexanediol + NAD+ <=> 2-Hydroxycyclohexan-1-one + NADH + H+

[Compounds]
  NAD+ (C00003, C21H28N7O14P2)
  NADH (C00004, C21H29N7O14P2)
  H+ (C00080, H)
  2-Hydroxycyclohexan-1-one (C01147, C6H10O2)
  trans-1,2-Cyclohexanediol (C03739, C6H12O2)

[Substrate-product pairs]
  NAD+ / NADH (RC00001)
  2-Hydroxycyclohexan-1-one / trans-1,2-Cyclohexanediol (RC00154)

[Pathways]
  Caprolactam degradation (map00930)
  Microbial metabolism in diverse environments (map01120)

[Enzymes]
  cyclohexane-1,2-diol dehydrogenase (EC 1.1.1.174)

[Cross-references]
  RHEA: 18144
